Regulon: YAB3 regulon
Species: Arabidopsis thaliana
Database: ATRM (Arabidopsis Transcriptional Regulatory Map)
Regulator gene: AT4G00180, Plant-specific transcription factor YABBY family protein

Activated targets (1):
- AGL8 (AT5G60910), AGAMOUS-like 8: PMID 16192305, 19052256

Repressed targets (2):
- BUM1 (AT1G62360), KNOX/ELK homeobox transcription factor: PMID 15208415
- AS2 (AT1G65620), Lateral organ boundaries (LOB) domain family protein: PMID 14508003
